Data on one enzyme class from the literature (BRENDA) (part 5 of 7)
Reaction: ATP + L-methionine + tRNAMet = AMP + diphosphate + L-methionyl-tRNAMet
Crystal structure in Saccharomyces cerevisiae: purified recombinant MetRS-N-Arc1p-N complex, hanging drop vapour diffusion method, 0.002 ml protein solution containing 15 mg/ml protein in in 20 mM HEPES, 150 mM NaCl, 5 mM MgCl2, 1 mM DTT, pH 7.2 with NaOH, is mixed with 0.002 ml reservoir solution containing 8-14% PEG 20000, 1-3% dioxane, 100 mM bicine, pH 9.0, X-ray diffraction structure determination and analysis at 2.2-2.5 A resolution [Simader 2006]; purified recombinant MetRS-NArc1p-N complex, hanging drop vapour diffusion method, 0.002 ml protein solution containing 15 mg/ml protein in in 20 mM HEPES, 150 mM NaCl, 5 mM MgCl2, 1 mM DTT, pH 7.2 with NaOH, is mixed with 0.002 ml reservoir solution containing 814% PEG 20000, 13% dioxane, 100 mM bicine, pH 9.0, X-ray diffraction structure determination and analysis at 2.2-2.5 A resolution [Simader 2006]
Cloning in Saccharomyces cerevisiae: expression of cytoplasmic and mitochondrial isozymes as GST-fusion proteins in the yeast strain RS453, functional complementation of an inactive gene disruption yeast strain by the mitochondrial isozyme located in the cytoplasm [Senger 2001]; expression of wild-type and mutant His-tagged MetRSs in Escherichia coli strain BL21(DE3) [Simader 2006]
Purification in Saccharomyces cerevisiae: recombinant GST-fusion protein of the mitochondrial isozyme [Senger 2001]; recombinant His-tagged MetRS from Escherichia coli strain BL21(DE3) by nickel affinity chromatography and gel filtration [Simader 2006]
Natural substrates and products in Leishmania donovani: ATP + L-methionine + tRNAMet -> AMP + diphosphate + L-methionyl-tRNAMet [Torrie 2017]
Cofactors in Leishmania donovani: ATP [Torrie 2017]
Inhibitors (-) in Leishmania donovani: 2-(3-[[(4,6-dichloro-1H-indol-2-yl)methyl]amino]propoxy)quinazolin-4(1H)-one [Torrie 2017]; 2-[(3-[[(3,5-dichlorophenyl)methyl]amino]propyl)amino]quinazolin-4(1H)-one [Torrie 2017]; 2-[(3-[[(4,6-dichloro-1H-indol-2-yl)methyl](methyl)amino]propyl)amino]quinazolin-4(1H)-one [Torrie 2017]; 2-[(3-[[(4,6-dichloro-1H-indol-2-yl)methyl]amino]propyl)amino]quinazolin-4(1H)-one (DDDD806905, highly potent inhibitor, competitive inhibition with respect to L-methionine) [Torrie 2017]; 2-[([3-[(1H-benzimidazol-2-yl)amino]propyl]amino)methyl]-6-(trifluoromethyl)-1H-indole-4-peroxol [Torrie 2017]; 2-[2-[([3-[(1H-benzimidazol-2-yl)amino]propyl]amino)methyl]-4,6-dichloro-1H-indol-1-yl]ethan-1-ol [Torrie 2017]; 2-[[5-(3,5-dichlorophenyl)pentyl]amino]quinazolin-4(1H)-one [Torrie 2017]; 3,5-dichloro-N-[3-[(4-oxo-1,4-dihydroquinazolin-2-yl)amino]propyl]benzene-1-sulfonamide [Torrie 2017]; ATP (substrate inhibition) [Torrie 2017]; N-[(3,5-dichlorophenyl)methyl]-3-[(4-oxo-1,4-dihydroquinazolin-2-yl)amino]propanamide [Torrie 2017]; N-[3-[(1H-benzimidazol-2-yl)amino]propyl]-3-(trifluoromethoxy)benzamide [Torrie 2017]; N-[[(1R)-2-[[(4,6-dichloro-1H-indol-2-yl)methyl]amino]cyclopentyl]methyl]-1H-benzimidazol-2-amine [Torrie 2017]; N1-(1H-benzimidazol-2-yl)-N3-(6,8-dichloro-3,4-dihydro-2H-1-benzopyran-4-yl)propane-1,3-diamine [Torrie 2017]; N1-(1H-benzimidazol-2-yl)-N3-[(3,5-dichloro-2-ethoxyphenyl)methyl]propane-1,3-diamine [Torrie 2017]; N1-(1H-benzimidazol-2-yl)-N3-[(3,6-dichloro-1H-indol-2-yl)methyl]propane-1,3-diamine [Torrie 2017]; N1-(1H-benzimidazol-2-yl)-N3-[(3-bromo-2-ethoxy-5-methylphenyl)methyl]propane-1,3-diamine [Torrie 2017]; N1-(1H-benzimidazol-2-yl)-N3-[(3-bromo-5-chloro-2-ethoxyphenyl)methyl]propane-1,3-diamine [Torrie 2017]; N1-(1H-benzimidazol-2-yl)-N3-[(4,6-dichloro-3-methyl-1H-indol-2-yl)methyl]propane-1,3-diamine [Torrie 2017]; N1-(1H-benzimidazol-2-yl)-N3-[(4,7-dichloro-1H-indol-2-yl)methyl]propane-1,3-diamine [Torrie 2017]; N1-(1H-benzimidazol-2-yl)-N3-[[4,6-bis(trifluoromethyl)-1H-indol-2-yl]methyl]propane-1,3-diamine [Torrie 2017]; N1-(1H-benzimidazol-2-yl)-N3-[[6-methoxy-4-(trifluoromethyl)-1H-indol-2-yl]methyl]propane-1,3-diamine [Torrie 2017]; N1-(6,8-dibromo-1,2,3,4-tetrahydroquinolin-4-yl)-N3-(1H-imidazo[4,5-b]pyridin-2-yl)propane-1,3-diamine [Torrie 2017]; N1-[(3,5-dibromophenyl)methyl]-N3-(7-methoxy-1H-benzimidazol-2-yl)propane-1,3-diamine [Torrie 2017]; N1-[(3,5-dichloro-4-propylphenyl)methyl]-N3-(3H-imidazo[4,5-c]pyridin-2-yl)propane-1,3-diamine [Torrie 2017]
Inhibitors (-) in Leishmania donovani: N1-[(4,5-dibromo-3-methylthiophen-2-yl)methyl]-N3-(3H-imidazo[4,5-c]pyridin-2-yl)propane-1,3-diamine [Torrie 2017]; N1-[(4,6-dimethyl-1H-indol-2-yl)methyl]-N3-(1H-imidazo[4,5-b]pyridin-2-yl)propane-1,3-diamine [Torrie 2017]; N1-[(5-bromo-2-ethoxy-3-methoxyphenyl)methyl]-N3-(1H-imidazo[4,5-b]pyridin-2-yl)propane-1,3-diamine [Torrie 2017]; N1-[[4-bromo-5-(1-fluoroethenyl)-3-methylthiophen-2-yl]methyl]-N3-(1H-imidazo[4,5-c]pyridin-2-yl)propane-1,3-diamine [Torrie 2017]; N1-[[4-bromo-5-(difluoromethyl)-3-methylthiophen-2-yl]methyl]-N3-(1H-imidazo[4,5-c]pyridin-2-yl)propane-1,3-diamine [Torrie 2017]; N1-[[4-chloro-3-(trifluoromethyl)phenyl]methyl]-N3-(1H-imidazo[4,5-c]pyridin-2-yl)-2-propylpropane-1,3-diamine [Torrie 2017]; N1-[[4-chloro-3-(trifluoromethyl)phenyl]methyl]-N3-(3H-imidazo[4,5-c]pyridin-2-yl)propane-1,3-diamine [Torrie 2017]; [2-[([3-[(1H-benzimidazol-2-yl)amino]propyl]amino)methyl]-4,6-dichlorophenyl]methanol [Torrie 2017]
Ki in Leishmania donovani: 0.000018 mM for 2-[(3-[[(4,6-dichloro-1H-indol-2-yl)methyl]amino]propyl)amino]quinazolin-4(1H)-one (at pH 8.0 and 25°C) [Torrie 2017]; 0.482 mM for ATP (at pH 8.0 and 25°C) [Torrie 2017]
IC50 in Leishmania donovani: 0.00009 mM for 2-[(3-[[(4,6-dichloro-1H-indol-2-yl)methyl]amino]propyl)amino]quinazolin-4(1H)-one (at pH 8.0 and 25°C) [Torrie 2017]; 0.00017 mM for N1-(6,8-dibromo-1,2,3,4-tetrahydroquinolin-4-yl)-N3-(1H-imidazo[4,5-b]pyridin-2-yl)propane-1,3-diamine (at pH 8.0 and 25°C) [Torrie 2017]; 0.00038 mM for 2-[2-[([3-[(1H-benzimidazol-2-yl)amino]propyl]amino)methyl]-4,6-dichloro-1H-indol-1-yl]ethan-1-ol (at pH 8.0 and 25°C) [Torrie 2017]; 0.0017 mM for N-[[(1R)-2-[[(4,6-dichloro-1H-indol-2-yl)methyl]amino]cyclopentyl]methyl]-1H-benzimidazol-2-amine (at pH 8.0 and 25°C) [Torrie 2017]; 0.002 mM for N1-[[4-bromo-5-(1-fluoroethenyl)-3-methylthiophen-2-yl]methyl]-N3-(1H-imidazo[4,5-c]pyridin-2-yl)propane-1,3-diamine (at pH 8.0 and 25°C) [Torrie 2017]; 0.0021 mM for N1-[(4,5-dibromo-3-methylthiophen-2-yl)methyl]-N3-(3H-imidazo[4,5-c]pyridin-2-yl)propane-1,3-diamine (at pH 8.0 and 25°C) [Torrie 2017]; 0.0028 mM for N1-(1H-benzimidazol-2-yl)-N3-[(4,6-dichloro-3-methyl-1H-indol-2-yl)methyl]propane-1,3-diamine (at pH 8.0 and 25°C) [Torrie 2017]; 0.0039 mM for N1-(1H-benzimidazol-2-yl)-N3-(6,8-dichloro-3,4-dihydro-2H-1-benzopyran-4-yl)propane-1,3-diamine (at pH 8.0 and 25°C) [Torrie 2017]; 0.0048 mM for N1-(1H-benzimidazol-2-yl)-N3-[[6-methoxy-4-(trifluoromethyl)-1H-indol-2-yl]methyl]propane-1,3-diamine (at pH 8.0 and 25°C) [Torrie 2017]; 0.0054 mM for N1-(1H-benzimidazol-2-yl)-N3-[(3,5-dichloro-2-ethoxyphenyl)methyl]propane-1,3-diamine (at pH 8.0 and 25°C) [Torrie 2017]; 0.0056 mM for N1-[(4,6-dimethyl-1H-indol-2-yl)methyl]-N3-(1H-imidazo[4,5-b]pyridin-2-yl)propane-1,3-diamine (at pH 8.0 and 25°C) [Torrie 2017]; 0.0059 mM for N1-(1H-benzimidazol-2-yl)-N3-[(3-bromo-5-chloro-2-ethoxyphenyl)methyl]propane-1,3-diamine (at pH 8.0 and 25°C) [Torrie 2017]; 0.0089 mM for N1-[[4-bromo-5-(difluoromethyl)-3-methylthiophen-2-yl]methyl]-N3-(1H-imidazo[4,5-c]pyridin-2-yl)propane-1,3-diamine (at pH 8.0 and 25°C) [Torrie 2017]; 0.01 mM for N1-[[4-chloro-3-(trifluoromethyl)phenyl]methyl]-N3-(3H-imidazo[4,5-c]pyridin-2-yl)propane-1,3-diamine (at pH 8.0 and 25°C) [Torrie 2017]; 0.012 mM for N1-(1H-benzimidazol-2-yl)-N3-[(3-bromo-2-ethoxy-5-methylphenyl)methyl]propane-1,3-diamine (at pH 8.0 and 25°C) [Torrie 2017]; 0.014 mM for N1-(1H-benzimidazol-2-yl)-N3-[(3,6-dichloro-1H-indol-2-yl)methyl]propane-1,3-diamine (at pH 8.0 and 25°C) [Torrie 2017]; 0.037 mM for N1-[(5-bromo-2-ethoxy-3-methoxyphenyl)methyl]-N3-(1H-imidazo[4,5-b]pyridin-2-yl)propane-1,3-diamine (at pH 8.0 and 25°C) [Torrie 2017]
IC50 in Leishmania donovani: 0.044 mM for N1-[(3,5-dichloro-4-propylphenyl)methyl]-N3-(3H-imidazo[4,5-c]pyridin-2-yl)propane-1,3-diamine (at pH 8.0 and 25°C) [Torrie 2017]; 0.046 mM for N1-(1H-benzimidazol-2-yl)-N3-[[4,6-bis(trifluoromethyl)-1H-indol-2-yl]methyl]propane-1,3-diamine (at pH 8.0 and 25°C) [Torrie 2017]; 0.047 mM for [2-[([3-[(1H-benzimidazol-2-yl)amino]propyl]amino)methyl]-4,6-dichlorophenyl]methanol (at pH 8.0 and 25°C) [Torrie 2017]; 0.055 mM for N1-[[4-chloro-3-(trifluoromethyl)phenyl]methyl]-N3-(1H-imidazo[4,5-c]pyridin-2-yl)-2-propylpropane-1,3-diamine (at pH 8.0 and 25°C) [Torrie 2017]; 0.069 mM for N1-(1H-benzimidazol-2-yl)-N3-[(4,7-dichloro-1H-indol-2-yl)methyl]propane-1,3-diamine (at pH 8.0 and 25°C) [Torrie 2017]; 0.079 mM for N1-[(3,5-dibromophenyl)methyl]-N3-(7-methoxy-1H-benzimidazol-2-yl)propane-1,3-diamine (at pH 8.0 and 25°C) [Torrie 2017]; 0.1 mM for 2-[([3-[(1H-benzimidazol-2-yl)amino]propyl]amino)methyl]-6-(trifluoromethyl)-1H-indole-4-peroxol (IC50 above 0.1 mM, at pH 8.0 and 25°C) [Torrie 2017]; 0.1 mM for N-[3-[(1H-benzimidazol-2-yl)amino]propyl]-3-(trifluoromethoxy)benzamide (IC50 above 0.1 mM, at pH 8.0 and 25°C) [Torrie 2017]
KM in Leishmania donovani: 0.037 mM for ATP (at pH 8.0 and 25°C) [Torrie 2017]; 0.173 mM for L-methionine (at pH 8.0 and 25°C) [Torrie 2017]
Cloning in Leishmania donovani: expressed in Escherichia coli BL21(DE3) cells [Torrie 2017]
Purification in Leishmania donovani: HiTrap His column chromatography and Superdex 200 gel filtration [Torrie 2017]
Reaction and mechanism in Pyrococcus abyssi: ATP + L-methionine + tRNAMet = AMP + diphosphate + L-methionyl-tRNAMet (amino acid residues involved in tRNA binding are K30, N66, S78, and M81) [Crepin 2002]
Natural substrates and products in Pyrococcus abyssi: ATP + L-methionine + tRNAMet -> AMP + diphosphate + L-methionyl-tRNAMet [Crepin 2002, Fortowsky 2015]; ATP + L-methionine + tRNAMet <=> AMP + diphosphate + L-methionyl-tRNAMet [Crepin 2004]
Substrates and products in Pyrococcus abyssi: ATP + L-methionine + tRNAMet -> AMP + diphosphate + L-methionyl-tRNAMet (dimerization of the enzyme is required for affinity to tRNAMet) [Crepin 2002]; ATP + L-methionine + tRNAMet <=> AMP + diphosphate + L-methionyl-tRNAMet (tRNA anticodon binding site structure) [Crepin 2004]
Cofactors in Pyrococcus abyssi: ATP [Crepin 2002, Crepin 2004, Fortowsky 2015]
Metals and ions in Pyrococcus abyssi: KCl [Crepin 2004]; Mg2+ [Crepin 2004]; Zn2+ (two Zn2+ per protomer, binding site structures) [Crepin 2004]
Activators (+) in Pyrococcus abyssi: 12 kDa protein 2 (the recombinant 12 kDa protein 2 plays an important role in dimerization of the enzyme) [Crepin 2002]
KM in Pyrococcus abyssi: 0.029 mM for ATP (mutant D666A, pH and temperature not specified in the publication) [Fortowsky 2015]; 0.064 mM for L-methionine (mutant D666A, pH and temperature not specified in the publication) [Fortowsky 2015]
kcat in Pyrococcus abyssi: 3.1 s-1 for L-methionine (mutant D666A, pH and temperature not specified in the publication) [Fortowsky 2015]; 23 s-1 for ATP (mutant D666A, pH and temperature not specified in the publication) [Fortowsky 2015]
Variants in Pyrococcus abyssi: D666A (the mutant enzyme behaves as monomer) [Fortowsky 2015]
Subunits in Pyrococcus abyssi: x * 84000, recombinant protein 1 expressed in Escherichia coli, SDS-PAGE [Crepin 2002]; dimer (2 * 12000, recombinant protein 2 expressed in Escherichia coli, SDS-PAGE) [Crepin 2002]; dimerization of the enzyme is required for affinity to tRNAMet [Crepin 2002]; three-dimensional structure, structure of the dimerization domain [Crepin 2004]; homodimer (2 * 84000, SDS-PAGE) [Fortowsky 2015]
Molecular weight in Pyrococcus abyssi: 12000 Da (2 * 12000, recombinant protein 2 expressed in Escherichia coli, SDS-PAGE) [Crepin 2002]; 24000 Da (recombinant 12 kDa protein 2, gel filtration) [Crepin 2002]; 84000 Da (x * 84000, recombinant protein 1 expressed in Escherichia coli, SDS-PAGE) [Crepin 2002]
pH optimum in Pyrococcus abyssi: 7.6 (assay at) [Crepin 2004]
Temperature optimum in Pyrococcus abyssi: 60 °C [Crepin 2004]
Temperature range in Pyrococcus abyssi: 42-60 °C (the enzyme is nearly inactive at 25°C, highest activity at 60°C) [Crepin 2004]
Thermal stability in Pyrococcus abyssi: 51 °C (the enzyme has a half-life time of 16 min at 51°C) [Fortowsky 2015]
Crystal structure in Pyrococcus abyssi: recombinant 12 kDa protein 2, 20% PEG 8000, cryoprotection in 10% ethylene glycol, 50 mM KH2PO4, X-ray diffraction structure determination at 2.0 A, and analysis [Crepin 2002]; purified recombinant M606 enzyme, hanging drop vapor diffusion method, from 0.1 M MES, pH 6.5, 3,5% PEG 6000, and 2% dioxane, 22°C, 2 weeks, X-ray diffraction structure determination and analysis at 2.9 A resolution [Crepin 2004]; C-terminal domain, hanging drop vapor diffusion method, using 20% (w/v) PEG8000 as precipitating agent in the presence of 50 mM potassium phosphate [Fortowsky 2015]
Cloning in Pyrococcus abyssi: gene metS, expression in Escherichia coli leads to production of 2 thermostable proteins [Crepin 2002]; modified gene metS, expression of M606 enzyme in Escherichia coli [Crepin 2004]; expressed in Escherichia coli [Fortowsky 2015]
Purification in Pyrococcus abyssi: recombinant M606 enzyme from Escherichia coli by ion exchange chromatography and gel filtration [Crepin 2004]
Natural substrates and products in Mycolicibacterium smegmatis: ATP + L-methionine + tRNAMet -> AMP + diphosphate + L-methionyl-tRNAMet [Ingvarsson 2009, Ingvarsson 2010]
Substrates and products in Mycolicibacterium smegmatis: ATP + L-methionine + tRNAMet -> AMP + diphosphate + L-methionyl-tRNAMet [Deobagkar 1976]; no other amino acid than methionine is activated in ATP-diphosphate exchange [Deobagkar 1976]; enzyme forms A and B show differences in their capacity to recognize the cognate tRNAs [Deobagkar 1976]; methionine-dependent ATP-diphosphate exchange [Deobagkar 1976]; ATP + L-methionine + tRNAMet -> AMP + diphosphate + L-methionyl-tRNAMet (analysis of methionine and adenosine binding to MetRS, catalytic domain structure, overview. The KMSKS domain, residues 293-350, or stem contact fold domain, with a beta-alpha-alpha-beta-alpha topology domain, connects the catalytic domain with the anticodon domain, KMSKS domain conformation and structure, modelling, overview) [Ingvarsson 2010]
Cofactors in Mycolicibacterium smegmatis: ATP [Ingvarsson 2009]; ATP (binding structure, overview) [Ingvarsson 2010]
Metals and ions in Mycolicibacterium smegmatis: Mg2+ (absolutely dependent on) [Deobagkar 1976]; Mg2+ (optimal concentration: 10 mM) [Deobagkar 1976]; Mg2+ (required) [Ingvarsson 2010]; Zn2+ (binding domain and binding structure, overview) [Ingvarsson 2010]
KM in Mycolicibacterium smegmatis: 0.133 mM for L-Met (ATP-diphosphate exchange, enzyme form B) [Deobagkar 1976]; 0.166 mM for L-Met (ATP-diphosphate exchange, enzyme form A) [Deobagkar 1976]
kcat in Mycolicibacterium smegmatis: 2.94 s-1 for L-Met (ATP-diphosphate exchange, enzyme form A) [Deobagkar 1976]; 3.13 s-1 for L-Met (ATP-diphosphate exchange, enzyme form B) [Deobagkar 1976]
Specific activity in Mycolicibacterium smegmatis: 0.08 µmol/min/mg (enzyme form B) [Deobagkar 1976]; 0.09 µmol/min/mg (enzyme form A) [Deobagkar 1976]
Subunits in Mycolicibacterium smegmatis: dimer (2 * 31000, enzyme form A, SDS-PAGE) [Deobagkar 1976]; tetramer (2 * 31000 + 2 * 10000, enzyme form B, SDS-PAGE) [Deobagkar 1976]; monomer [Ingvarsson 2009]; monomer (MetRs is a monomeric multidomain enzyme, comparisons with other MetRS structures. The MetRS core unit consists of four domains: the catalytic domain, the CP domain, the KMSKS domain, and an anticodon-binding domain.the enzyme crystal structure contains a KMSKS(301-305) loop in proximity to the catalytic site in an open and inactive conformation, overview) [Ingvarsson 2010]
Molecular weight in Mycolicibacterium smegmatis: 10000 Da (2 * 31000 + 2 * 10000, enzyme form B, SDS-PAGE) [Deobagkar 1976]; 31000 Da (2 * 31000, enzyme form A, SDS-PAGE) [Deobagkar 1976]; 31000 Da (2 * 31000 + 2 * 10000, enzyme form B, SDS-PAGE) [Deobagkar 1976]; 65000 Da (enzyme form A, gel filtration) [Deobagkar 1976]; 85000 Da (enzyme form B, gel filtration) [Deobagkar 1976]; 58000 Da (determined by SDS-PAGE) [Ingvarsson 2009]
pH optimum in Mycolicibacterium smegmatis: 6.5 (sodium cacodylate or Tris buffer) [Deobagkar 1976]
Temperature optimum in Mycolicibacterium smegmatis: 35 °C [Deobagkar 1976]
Crystal structure in Mycolicibacterium smegmatis: the structure of methionyl-tRNA synthetase is determined to a resolution of 2.1 A [Ingvarsson 2009]; monomeric MetRS in complex with the ligands methionine and adenosine or with methionine, X-ray diffraction structure determination and analysis at 2.3 A and 2.8 A resolution, respectively [Ingvarsson 2010]
Cloning in Mycolicibacterium smegmatis: into the vector pET101/D-TOPO, a His-Tag is attached, for expression in Escherichia coli BL21 StarDE3 cells [Ingvarsson 2009]
Purification in Mycolicibacterium smegmatis: two enzyme forms: A and B [Deobagkar 1976]; Ni-NTA agarose is used, in addition gel filtration on a HiLoad 16/60 Superdex-200 column is applied [Ingvarsson 2009]
Substrates and products in Paracoccus denitrificans: ATP + L-methionine + tRNAMet -> AMP + diphosphate + L-methionyl-tRNAMet [Burnell 1977]; ATP + L-norleucine + tRNAMet -> AMP + diphosphate + L-norleucyl-tRNAMet [Burnell 1977]; ATP + methionine + hydroxylamine -> methionine hydroxamate + AMP + diphosphate [Burnell 1977]; ATP + selenomethionine + tRNAMet -> AMP + diphosphate + selenomethionyl-tRNAMet [Burnell 1977]; methionine-dependent ATP-diphosphate exchange [Burnell 1977]; also catalyzes L-homocysteine, L-selenocysteine and norleucine-dependent ATP-diphosphate exchange [Burnell 1977]
Metals and ions in Paracoccus denitrificans: Ca2+ (supports methionine-dependent ATP-diphosphate exchange with 14% of the efficiency of Mg2+) [Burnell 1977]; Co2+ (supports methionine-dependent ATP-diphosphate exchange with 20% of the efficiency of Mg2+) [Burnell 1977]; Mg2+ (absolutely dependent on) [Burnell 1977]; Mg2+ (2) [Burnell 1977]; Mn2+ (supports methionine-dependent ATP-diphosphate exchange with 15% of the efficiency of Mg2+) [Burnell 1977]
Activators (+) in Paracoccus denitrificans: cysteic acid (stimulates) [Burnell 1977]; cysteine (stimulates) [Burnell 1977]; SO32- (stimulates) [Burnell 1977]
Inhibitors (-) in Paracoccus denitrificans: 3'-AMP [Burnell 1977]; 5'-AMP [Burnell 1977]; ADP [Burnell 1977]; ATP (in free form) [Burnell 1977]; D-methionine [Burnell 1977]; EDTA (10 mM, weak) [Burnell 1977]; glutathione [Burnell 1977]; iodoacetamide (10 mM, weak) [Burnell 1977]; Mg2+ (in free form) [Burnell 1977]; NaF (10 mM, weak) [Burnell 1977]; NEM [Burnell 1977]; O-acetylserine [Burnell 1977]; p-chloromercuribenzoate [Burnell 1977]
KM in Paracoccus denitrificans: 0.26 mM for L-Met [Burnell 1977]; 0.31 mM for selenomethionine [Burnell 1977]; 0.383 mM for norleucine [Burnell 1977]; 0.87 mM for ATP [Burnell 1977]; 28.6 mM for norleucine [Burnell 1977]
pH optimum in Paracoccus denitrificans: 8 [Burnell 1977]; 8-8.5 [Burnell 1977]
Stability in Paracoccus denitrificans: stability is increased by presence of a reducing agent. In the presence of 5 mM DTT purified enzyme is stable for at least 8 months at -15°C [Burnell 1977]
Storage in Paracoccus denitrificans: -15°C, 5 mM DTT, purified enzyme stable for at least 8 months [Burnell 1977]
Reaction and mechanism in Oryza sativa: ATP + L-methionine + tRNAMet = AMP + diphosphate + L-methionyl-tRNAMet (the amino acid acceptor arm of tRNAMet binds to the plant enzyme) [Kaminska 2000]
Natural substrates and products in Oryza sativa: ATP + L-methionine + tRNAMet -> AMP + diphosphate + L-methionyl-tRNAMet [Kaminska 2000]
Substrates and products in Oryza sativa: ATP + L-methionine + tRNA fraction from Saccharomyces cerevisiae -> ? [Kaminska 2000]; ATP + L-methionine + tRNAAsp -> AMP + diphosphate + L-methionyl-tRNAAsp (only the wild-type enzyme, not the C-terminally deleted enzyme mutant) [Kaminska 2000]; ATP + L-methionine + tRNAMet -> AMP + diphosphate + L-methionyl-tRNAMet (the EMAPII-like C-terminal appendix domain provides the enzyme with non-specific tRNA binding properties, the deleted enzyme form missing this domain is therefore more specific and shows a 10fold lower Km for the tRNA substrate, enzyme is also active with tRNAMet from Saccharomyces cerevisiae) [Kaminska 2000]
Cofactors in Oryza sativa: ATP [Kaminska 2000]
KM in Oryza sativa: 0.00066 mM for tRNAMet (in vitro synthesized tRNAMet from Saccharomyces cerevisiae, pH 7.5, 25°C, wild-type enzyme) [Kaminska 2000]; 0.0007 mM for tRNA fraction from Saccharomyces cerevisiae (pH 7.5, 25°C, wild-type enzyme) [Kaminska 2000]; 0.00075 mM for tRNA fraction from Saccharomyces cerevisiae (pH 7.5, 25°C, truncated mutant) [Kaminska 2000]; 0.0065 mM for tRNAMet (in vitro synthesized tRNAMet from Saccharomyces cerevisiae, pH 7.5, 25°C, truncated mutant) [Kaminska 2000]
kcat in Oryza sativa: 0.26 s-1 for tRNA fraction from Saccharomyces cerevisiae (pH 7.5, 25°C, truncated mutant) [Kaminska 2000]; 0.29 s-1 for tRNAMet (in vitro synthesized tRNAMet from Saccharomyces cerevisiae, pH 7.5, 25°C, wild-type enzyme) [Kaminska 2000]; 0.36 s-1 for tRNAMet (in vitro synthesized tRNAMet from Saccharomyces cerevisiae, pH 7.5, 25°C, truncated mutant) [Kaminska 2000]; 0.53 s-1 for tRNA fraction from Saccharomyces cerevisiae (pH 7.5, 25°C, wild-type enzyme) [Kaminska 2000]; 6.08 s-1 for tRNA fraction from Saccharomyces cerevisiae (pH 7.5, 25°C, wild-type enzyme) [Kaminska 2000]
Localisation in Oryza sativa: cytoplasm [Kaminska 2000]
Subunits in Oryza sativa: monomer (1 * 66500, truncated enzyme, SDS-PAGE, 1 * 89700, wild-type enzyme, SDS-PAGE) [Kaminska 2000]; at high protein concentration the enzyme can form a dimer in vitro [Kaminska 2000]
Molecular weight in Oryza sativa: 62000 Da (truncated enzyme, gel filtration) [Kaminska 2000]; 66500 Da (1 * 66500, truncated enzyme, SDS-PAGE, 1 * 89700, wild-type enzyme, SDS-PAGE) [Kaminska 2000]; 89700 Da (1 * 66500, truncated enzyme, SDS-PAGE, 1 * 89700, wild-type enzyme, SDS-PAGE) [Kaminska 2000]; 110000 Da (wild-type enzyme, gel filtration) [Kaminska 2000]
pH optimum in Oryza sativa: 7.5 (assay at) [Kaminska 2000]
Temperature optimum in Oryza sativa: 25 °C (assay at) [Kaminska 2000]
Cloning in Oryza sativa: DNA and amino acid sequence determination, overexpression of full-length wild-type and a deleted version lacking the C-terminal EMAPII-like domain in Escherichia coli BL21(DE3) [Kaminska 2000]
Purification in Oryza sativa: recombinant enzyme from Escherichia coli [Kaminska 2000]
Substrates and products in Triticum aestivum: ATP + L-methionine + tRNAMet -> AMP + diphosphate + L-methionyl-tRNAMet [Chazal 1975, Rosa 1977]; methionine-dependent ATP-diphosphate exchange [Chazal 1975]; ATP + L-methionine + tRNAMet -> AMP + diphosphate + L-methionyl-tRNAMet (substrates: prokaryotic, chloroplastic, cytoplasmic (initiator not non-initiator)) [Carias 1981]
Metals and ions in Triticum aestivum: K+ (in presence of 15 mM Mg2+, K+ stimulates up to concentration of about 50 mM, inhibits at higher concentrations. Unable to stimulate aminoacylation in absence of Mg2+) [Chazal 1975]; Mg2+ (2 (ATP-diphosphate exchange), 1.5 (aminoacylation)) [Chazal 1975]; Mn2+ (optimal Mn2+/ATP ratio: 1 (ATP-diphosphate exchange), 1.5 (aminoacylation)) [Chazal 1975]; NH4+ (in presence of 15 mM Mg2+, NH4+ stimulates up to a concentration of about 50 mM, inhibits at higher concentrations. In presence of 0.5 mM Mg2+, NH4+ alone stimulates aminoacylation) [Chazal 1975]; Mg2+ [Rosa 1977]
KM in Triticum aestivum: 0.018 mM for Met (ligase A and B) [Rosa 1977]; 0.3 mM for ATP (ligase B) [Rosa 1977]; 0.6 mM for ATP (ligase A) [Rosa 1977]
Specific activity in Triticum aestivum: 0.087 µmol/min/mg [Chazal 1975]
Localisation in Triticum aestivum: chloroplast [Carias 1981]
Source tissue in Triticum aestivum: germ [Chazal 1975, Rosa 1977]; seedling [Carias 1981]
Subunits in Triticum aestivum: dimer (2 * 74000, SDS-PAGE) [Chazal 1975]; monomer (1 * 70000, ligase B, SDS-PAGE) [Rosa 1977]; monomer (1 * 105000, ligase A, SDS-PAGE) [Rosa 1977]; monomer (1 * 75000, SDS-PAGE) [Carias 1981]
Molecular weight in Triticum aestivum: 74000 Da (2 * 74000, SDS-PAGE) [Chazal 1975]; 165000 Da (gel filtration) [Chazal 1975]; 63000 Da (ligase B, sucrose density gradient centrifugation) [Rosa 1977]; 70000 Da (1 * 70000, ligase B, SDS-PAGE) [Rosa 1977]; 90000 Da (enzyme form A, sucrose density gradient centrifugation) [Rosa 1977]; 105000 Da (1 * 105000, ligase A, SDS-PAGE) [Rosa 1977]; 70000 Da (gel filtration) [Carias 1981]; 75000 Da (1 * 75000, SDS-PAGE) [Carias 1981]
pH optimum in Triticum aestivum: 7.2-7.9 (ATP-diphosphate exchange) [Chazal 1975]; 8.1-8.4 (aminoacylation) [Chazal 1975]; 8-8.5 [Rosa 1977]
Stability in Triticum aestivum: Mg2+, required for stability, enzyme loses 80% of its activity when stored at -20°C for 3 days in buffer lacking Mg2+ [Chazal 1975]
Storage in Triticum aestivum: -20°C, 50% v/v glycerol, stable for several months [Rosa 1977]
Purification in Triticum aestivum: two forms: ligase A and B [Rosa 1977]
Natural substrates and products in Plasmodium falciparum: ATP + L-methionine + tRNAMet -> AMP + diphosphate + L-methionyl-tRNAMet [Hussain 2015]
Cofactors in Plasmodium falciparum: ATP [Hussain 2015]
Inhibitors (-) in Plasmodium falciparum: 1,4-anhydro-2-bromo-2,3,5-trideoxy-1-(1-fluoroethenyl)-3-methyl-5-([3-[(4-oxo-1,4-dihydroquinolin-2-yl)amino]propyl]amino)-1-thiopentitol [Hussain 2015]; 2-([2-[([2-[(2-fluorophenyl)methoxy]naphthalen-1-yl]methyl)amino]ethyl]amino)ethan-1-ol [Hussain 2015]; 2-([2-[([2-[(4-fluorophenyl)methoxy]naphthalen-1-yl]methyl)amino]ethyl]amino)ethan-1-ol [Hussain 2015]; 2-[([2-[(4-fluorophenyl)methoxy]naphthalen-1-yl]methyl)amino]ethan-1-ol [Hussain 2015]; 2-[[2-([[2-(benzyloxy)naphthalen-1-yl]methyl]amino)ethyl]amino]ethan-1-ol [Hussain 2015]; 3-[[(4-chloronaphthalen-1-yl)oxy]methyl]piperidine [Hussain 2015]; 4-(1H-benzimidazol-2-yl)-N-[(2-chloro-6-fluorophenyl)methyl]aniline [Hussain 2015]; 4-(1H-benzimidazol-2-yl)-N-[(3-chlorophenyl)methyl]aniline [Hussain 2015]; 4-(1H-benzimidazol-2-yl)-N-[(4-chlorophenyl)methyl]aniline [Hussain 2015]; 5-([3-[(6,8-dibromo-3,4-dihydro-2H-1-benzopyran-4-yl)amino]propyl]amino)thieno[3,2-b]pyridin-7(4H)-one [Hussain 2015]; anisomycin [Hussain 2015]; REP3123 [Hussain 2015]; REP8839 [Hussain 2015]
IC50 in Plasmodium falciparum: 0.000144 mM for 5-([3-[(6,8-dibromo-3,4-dihydro-2H-1-benzopyran-4-yl)amino]propyl]amino)thieno[3,2-b]pyridin-7(4H)-one (at pH 7.5 and 37°C) [Hussain 2015]; 0.000146 mM for REP3123 (at pH 7.5 and 37°C) [Hussain 2015]; 0.000155 mM for 1,4-anhydro-2-bromo-2,3,5-trideoxy-1-(1-fluoroethenyl)-3-methyl-5-([3-[(4-oxo-1,4-dihydroquinolin-2-yl)amino]propyl]amino)-1-thiopentitol (at pH 7.5 and 37°C) [Hussain 2015]; 0.000177 mM for 4-(1H-benzimidazol-2-yl)-N-[(2-chloro-6-fluorophenyl)methyl]aniline (at pH 7.5 and 37°C) [Hussain 2015]; 0.000281 mM for REP8839 (at pH 7.5 and 37°C) [Hussain 2015]; 0.000293 mM for 2-([2-[([2-[(4-fluorophenyl)methoxy]naphthalen-1-yl]methyl)amino]ethyl]amino)ethan-1-ol (at pH 7.5 and 37°C) [Hussain 2015]; 0.000303 mM for 3-[[(4-chloronaphthalen-1-yl)oxy]methyl]piperidine (at pH 7.5 and 37°C) [Hussain 2015]; 0.074 mM for anisomycin (at pH 7.5 and 37°C) [Hussain 2015]
Localisation in Plasmodium falciparum: apicoplast [Hussain 2015]; cytoplasm [Hussain 2015]

Enzyme: EC 6.1.1.10: methionine-tRNA ligase.
Names used in Saccharomyces cerevisiae: Methionine translase [Senger 2001]; Methionine--tRNA ligase [Senger 2001]; Methionyl tRNA synthetase [Senger 2001]; Methionyl-transfer ribonucleate synthetase [Senger 2001]; Methionyl-transfer ribonucleic acid synthetase [Senger 2001]; Methionyl-transfer RNA synthetase [Senger 2001]; MetRS [Senger 2001, Simader 2006]; Synthetase, methionyl-transfer ribonucleate [Senger 2001]; methionyl-tRNA synthetase [Simader 2006]
Protein in Leishmania donovani: studied in [Torrie 2017]
Names used in Leishmania donovani: methionyl-tRNA synthetase [Torrie 2017]; MetRS [Torrie 2017]
Protein in Pyrococcus abyssi: metG (Q9V011) [Crepin 2002, Fortowsky 2015]; metG (Q9V011) (class I enzyme) [Crepin 2004]
Names used in Pyrococcus abyssi: Methionine translase [Crepin 2002]; Methionine--tRNA ligase [Crepin 2002]; Methionyl tRNA synthetase [Crepin 2002]; Methionyl-transfer ribonucleate synthetase [Crepin 2002]; Methionyl-transfer ribonucleic acid synthetase [Crepin 2002]; Methionyl-transfer RNA synthetase [Crepin 2002, Fortowsky 2015]; MetRS [Crepin 2002, Crepin 2004, Fortowsky 2015]; Synthetase, methionyl-transfer ribonucleate [Crepin 2002]; methionyl-tRNA synthetase [Crepin 2004]
Protein in Mycolicibacterium smegmatis: studied in [Deobagkar 1976, Ingvarsson 2010]; metG (A0R3E2) [Ingvarsson 2009]
Names used in Mycolicibacterium smegmatis: methionyl-tRNA synthetase [Ingvarsson 2009, Ingvarsson 2010]; MetRS [Ingvarsson 2009, Ingvarsson 2010]
Protein in Paracoccus denitrificans: studied in [Burnell 1977]
Protein in Oryza sativa: Os06g0508700 (Q9ZTS1) (enzyme contains a supplementary C-terminal domain related to endothelial monocyte activating polypeptide II, i.e. EMAPII, a cytokine) [Kaminska 2000]
Names used in Oryza sativa: Methionine translase [Kaminska 2000]; Methionine--tRNA ligase [Kaminska 2000]; Methionyl tRNA synthetase [Kaminska 2000]; Methionyl-transfer ribonucleate synthetase [Kaminska 2000]; Methionyl-transfer ribonucleic acid synthetase [Kaminska 2000]; Methionyl-transfer RNA synthetase [Kaminska 2000]; MetRS [Kaminska 2000]; Synthetase, methionyl-transfer ribonucleate [Kaminska 2000]
Protein in Triticum aestivum: studied in [Chazal 1975, Rosa 1977, Carias 1981]
Protein in Plasmodium falciparum: studied in [Hussain 2015]
Names used in Plasmodium falciparum: methionyl-tRNA synthetase [Hussain 2015]; MRSapi (isoform) [Hussain 2015]; MRScyt (isoform) [Hussain 2015]

References:
[Chazal 1975] Chazal, Ph.; Thomes, J.C.; Julien, R. Methionine-tRNA-ligase from wheat germ. Purification and properties (1975), FEBS Lett., 56, 268-272.
[Deobagkar 1976] Deobagkar, D.N.; Gopinathan, K.P. Two forms of methionyl-tranfer RNA synthetase from Mycobacterium smegmatis (1976), Biochem. Biophys. Res. Commun., 71, 939-951.
[Burnell 1977] Burnell, J.N.; Whatley, F.R. Sulphur metabolism in Paracoccus denitrificans. Purification, properties and regulation of cysteinyl- and methionyl-tRNA synthetase (1977), Biochim. Biophys. Acta, 481, 266-278.
[Rosa 1977] Rosa, M.D.; Sigler, P.B. Isolation and characterization of two methionine:tRNA ligases from wheat germ (1977), Eur. J. Biochem., 78, 141-151.
[Carias 1981] Carias, J.R.; Mouricout, M.; Julien, R. Chloroplastic methionyl-tRNA synthetase from wheat (1981), Biochem. Biophys. Res. Commun., 98, 735-742.
[Crepin 2002] Crepin, T.; Schmitt, E.; Blanquet, S.; Mechulam, Y. Structure and function of the C-terminal domain of methionyl-tRNA synthetase (2002), Biochemistry, 41, 13003-13011.
[Kaminska 2000] Kaminska, M.; Deniziak, M.; Kerjan, P.; Barciszewski, J.; Mirande, M. A recurrent general RNA binding domain appended to plant methionyl-tRNA synthetase acts as a cis-acting cofactor for aminoacylation (2000), EMBO J., 19, 6908-6917.
[Senger 2001] Senger, B.; Despons, L.; Walter, P.; Jakubowski, H.; Fasiolo, F. Yeast cytoplasmic and mitochondrial methionyl-tRNA synthetases: two structural frameworks for identical functions (2001), J. Mol. Biol., 311, 205-216.
[Crepin 2004] Crepin, T.; Schmitt, E.; Blanquet, S.; Mechulam, Y. Three-dimensional structure of methionyl-tRNA synthetase from Pyrococcus abyssi (2004), Biochemistry, 43, 2635-2644.
[Simader 2006] Simader, H.; Hothorn, M.; Koehler, C.; Basquin, J.; Simos, G.; Suck, D. Structural basis of yeast aminoacyl-tRNA synthetase complex formation revealed by crystal structures of two binary sub-complexes (2006), Nucleic Acids Res., 34, 3968-3979.
[Ingvarsson 2009] Ingvarsson, H.; Jones, T.A.; Unge, T. Crystallization of Mycobacterium smegmatis methionyl-tRNA synthetase in the presence of methionine and adenosine (2009), Acta Crystallogr. Sect. F, 65, 618-620.
[Ingvarsson 2010] Ingvarsson, H.; Unge, T. Flexibility and communication within the structure of the Mycobacterium smegmatis methionyl-tRNA synthetase (2010), FEBS J., 277, 3947-3962.
[Torrie 2017] Torrie, L.S.; Brand, S.; Robinson, D.A.; Ko, E.J.; Stojanovski, L.; Simeons, F.R.C.; Wyllie, S.; Thomas, J.; Ellis, L.; Osuna-Cabello, M.; Epemolu, O.; Nuehs, A.; Riley, J.; MacLean, L.; Manthri, S.; Read, K.D.; Gilbert, I.H.; Fairlamb, A.H.; De Rycker, M. Chemical validation of methionyl-tRNA synthetase as a druggable target in Leishmania donovani (2017), ACS Infect. Dis., 3, 718-727 .
[Hussain 2015] Hussain, T.; Yogavel, M.; Sharma, A. Inhibition of protein synthesis and malaria parasite development by drug targeting of methionyl-tRNA synthetases (2015), Antimicrob. Agents Chemother., 59, 1856-1867 .
[Fortowsky 2015] Fortowsky, G.B.; Simard, D.J.; Aboelnga, M.M.; Gauld, J.W. Substrate-assisted and enzymatic pretransfer editing of nonstandard amino acids by methionyl-tRNA synthetase (2015), Biochemistry, 54, 5757-5765 .